Compound: Benzenediazonium
KEGG compound C20284
Also called: Benzenediazonium ion

Properties:
  Formula: C6H5N2
  Exact mass: 105.0453
  Mol weight: 105.12

Pathways:
  Chemical carcinogenesis - DNA adducts (map05204)

Cross-references:
  CAS: 2684-02-8
  PubChem: 163312024
